Pathway figure: PI3K activation by eIF2A kinases
Paper: A Novel Function of eIF2α Kinases as Inducers of the Phosphoinositide-3 Kinase Signaling Pathway. Shirin Kazemi, et al. Mol Biol Cell. 2007 Sep;18(9):3635-3644. PMC1951772, F8
Candidate Homo sapiens genes, from OCR of the figure and alias matching: PDK1, MTOR, EIF2A, RICTOR, EIF4E

Caption: Model of PI3K activation by eIF2α kinases. Activation of the eIF2α kinases (namely PERK or PKR) leads to the translational inhibition of a protein (X) that negatively regulates PI3K activity. This leads to the activation of the downstream components of PI3K signaling as documented in this article. As explained in the Discussion, the negative regulator may act either directly on PI3K or indirectly by suppressing the activity of upstream activators of PI3K.
